T-box(Phe) regulon
Staphylococcus haemolyticus JCSC1435, RegPrecise 3

Biological process: Amino acid metabolism
Effector: Phe-tRNA
Regulator family: RF00230
Regulog: T-box(Phe) - Staphylococcaceae
Regulator type: RNA regulatory element
Size: 2 genes in 1 operons
Method: comparative genomics reconstruction; positions are relative to the first gene's start codon

Regulated operons:
- pheS-pheT. Element: AATATAACCGATAAA... at -284 (score 86.8). Genes: pheS (SH1823): Phenylalanyl-tRNA synthetase alpha chain (EC 6.1.1.20); pheT (SH1822): Phenylalanyl-tRNA synthetase beta chain (EC 6.1.1.20).
